Lipid IV(A) biosynthesis in Teredinibacter turnerae (strain ATCC 39867 / T7901)

Class: Glycolipid biosynthesis

Sub-pathway: lipid IV(A) from (3R)-3-hydroxytetradecanoyl-[acyl-carrier-protein] and UDP-N-acetyl-alpha-D-glucosamine
Step 2 of 6: UDP-3-O-acyl-N-acetylglucosamine deacetylase, gene lpxC (TERTU_3043), UniProt C5BP28, EC 3.5.1.108
  a UDP-3-O-[(3R)-3-hydroxyacyl]-N-acetyl-alpha-D-glucosamine + H2O = a UDP-3-O-[(3R)-3-hydroxyacyl]-alpha-D-glucosamine + acetate [RHEA:67816]
  Cofactors: Zn(2+)
  Function: Catalyzes the hydrolysis of UDP-3-O-myristoyl-N-acetylglucosamine to form UDP-3-O-myristoylglucosamine and acetate, the committed step in lipid A biosynthesis.
  Evidence for the pathway: by sequence model
